Somatostatin
Homo sapiens, Comparative Toxicogenomics Database, MeSH D013004

Somatostatin results in increased expression of mRNA:
- SSTR1, SSTR2, SSTR3, SSTR4, SSTR5 (PMID 18575731)
